Pathway figure: Proteins with known or inferred roles in autophagy that underlie muscle pathologies in mice and humans
Paper: Disrupted autophagy undermines skeletal muscle adaptation and integrity. Elliot J. Jokl, et al. Mamm Genome. 2016;27(11):525-537. PMC5110612, F1
Text mining of the figure suggests these Homo sapiens genes: BAG3, HSPB8, MTM1, MTMR14, NBR1, ATG7, ATG5, ATG12, VMA21, BCL2, VCP, LAMP2, LMNA

Caption: Proteins with known or inferred roles in autophagy that underlie muscle pathologies in mice and humans. Virtually all stages of autophagy, including exercise-induction via phosphorylation of Bcl2, response to sarcomeric protein unfolding via the CASA pathway as well as autophagosome biosynthesis and maturation are targets in muscle disease. Positive regulators and components of the autophagy pathway that are associated with muscle pathology are shown as protein symbols in green. Negative regulators which are associated with muscle pathology, as protein symbols in red. In addition, the downregulation/impairment of autophagy observed in laminin α2 deficiency, mdx and LmnaH222P/H222P mouse models and upregulation of autophagy in collagen VI deficiency are indicated
